Automatic matches of the figure's words to Homo sapiens gene names (unchecked): TNF, IL1R1, MTOR, STAT3, RPS6

Caption: Pomegranate and its rich ellagitannins exerted anti-UC effects by inhibiting different inflammatory-signaling pathways (P: phosphorylated)
Paper: Pomegranate (Punica granatum L.) and Its Rich Ellagitannins as Potential Inhibitors in Ulcerative Colitis. Huimin Li, et al. Int J Mol Sci. 2023 Dec;24(24). PMC10744232, F3
Pathway figure: Pomegranate (Punica granatum L.) and Its Rich Ellagitannins as Potential Inhibitors in Ulcerative Colitis
